MNXR205546: reaction in the MetaNetX namespace

Reaction: NADH (MNXM10) + N-acetyl-beta-neuraminate (MNXM1106047) + H(+) (MNXM1) + O2 (MNXM735438) = N-glycoloylneuraminate (MNXM1106131) + NAD(+) (MNXM8) + H2O (WATER)
Mass and charge balanced.

The same reaction in each source database:
- VMH HMR_4531: O2 + h + Nicotinamide adenine dinucleotide - reduced + N-acetylneuraminate => Water + Nicotinamide adenine dinucleotide + NeuNGc
